ArgR - Nocardiaceae
Nocardiaceae, RegPrecise 3

Biological process: Arginine biosynthesis
Effector: Arginine
Regulator family: ArgR
Regulator type: Transcription factor
Regulation mode: repressor (activator)
Genomes: Rhodococcus sp. RHA1 (8 genes); Rhodococcus erythropolis PR4 (8 genes); Nocardia farcinica IFM 10152 (8 genes); Rhodococcus opacus B4 (8 genes)
Most common sites: CTTGCATGATGATGCATA, GATGCACAATGATGCATA, ATTGCATCATCGTGCATA, CTTGCACAATCGTGCATA

Regulated gene orthologs, most conserved first:
- argC (N-acetyl-gamma-glutamyl-phosphate reductase (EC 1.2.1.38)): 4 of 4 genomes (RHA1_ro00956, RER_32840, nfa19360, ROP_06870)
- argJ (Glutamate N-acetyltransferase (EC 2.3.1.35) / N-acetylglutamate synthase (EC 2.3.1.1)): 4 of 4 genomes (RHA1_ro00955, RER_32830, nfa19370, ROP_06860)
- argB (Acetylglutamate kinase (EC 2.7.2.8)): 4 of 4 genomes (RHA1_ro00954, RER_32820, nfa19380, ROP_06850)
- argD (Acetylornithine aminotransferase (EC 2.6.1.11)): 4 of 4 genomes (RHA1_ro00953, RER_32810, nfa19390, ROP_06840)
- argF (Ornithine carbamoyltransferase (EC 2.1.3.3)): 4 of 4 genomes (RHA1_ro00952, RER_32800, nfa19400, ROP_06830)
- argR (Arginine metabolism transcriptional regulator ArgR, ArgR family): 4 of 4 genomes (RHA1_ro00951, RER_32790, nfa19410, ROP_06820)
- argG (Argininosuccinate synthase (EC 6.3.4.5)): 4 of 4 genomes (RHA1_ro00950, RER_32780, nfa19620, ROP_06810)
- argH (Argininosuccinate lyase (EC 4.3.2.1)): 4 of 4 genomes (RHA1_ro00949, RER_32770, nfa19630, ROP_06800)
